One subsystem of OptFlux repository model iAL1006, a genome-scale metabolic model of an organism that the file does not name: 29 reactions and 39 genes.

reaction | equation | compartment | EC | gene rule | PMID
isocitrate glyoxylate-lyase (succinate-forming) | isocitrate_C6H8O7 => succinate_C4H6O4 + glyoxylate_C2H2O3 | peroxisome | 4.1.3.1 | Pc22g03660 | -
acetyl-CoA:glyoxylate C-acetyltransferase (thioester-hydrolysing, carboxymethyl-forming) | H2O_H2O + acetyl-CoA_C23H38N7O17P3S + glyoxylate_C2H2O3 => coenzyme A_C21H36N7O16P3S + (S)-malate_C4H6O5 | peroxisome | 2.3.3.9 | Pc20g13550 | -
glycolate:oxygen 2-oxidoreductase | glycolate_C2H4O3 + O2_O2 => H2O2_H2O2 + glyoxylate_C2H2O3 | peroxisome | 1.1.3.15 | Pc18g01590 | -
glycolate:NAD+ oxidoreductase | glycolate_C2H4O3 + NAD(+)_C21H27N7O14P2 => NADH_C21H29N7O14P2 + glyoxylate_C2H2O3 | peroxisome | 1.1.1.26, 1.1.1.29 | Pc21g22080 | -
acetyl-CoA:oxaloacetate C-acetyltransferase [(pro-S)-carboxymethyl-forming, ADP-phosphorylating] | ATP_C10H16N5O13P3 + coenzyme A_C21H36N7O16P3S + citrate_C6H8O7 => phosphate_H3O4P + ADP_C10H15N5O10P2 + acetyl-CoA_C23H38N7O17P3S + oxaloacetate_C4H4O5 | cytosol | 2.3.3.8 | Pc21g20490 and Pc21g20480 | -
oxaloacetate acetylhydrolase | H2O_H2O + oxaloacetate_C4H4O5 => oxalate_C2H2O4 + acetate_C2H4O2 | cytosol | 3.7.1.1 | Pc22g24830 | -
oxalate carboxy-lyase | oxalate_C2H2O4 => formate_CH2O2 + CO2_CO2 | cytosol | 4.1.1.2 | Pc12g00920 or Pc12g01820 | -
(S)-malate:NAD+ oxidoreductase | (S)-malate_C4H6O5 + NAD(+)_C21H27N7O14P2 <=> NADH_C21H29N7O14P2 + oxaloacetate_C4H4O5 | cytosol | 1.1.1.37 | Pc21g22090 | -
tartrate dehydrogenase | 2-hydroxy-3-oxosuccinic acid_C4H4O6 + NADH_C21H29N7O14P2 <=> NAD(+)_C21H27N7O14P2 + tartrate_C4H5O6 | cytosol | 1.1.1.93 | Pc16g09060 or Pc22g21480 | -
citrate oxaloacetate-lyase (forming acetate from the pro-S carboxymethyl group of citrate) | citrate_C6H8O7 => oxaloacetate_C4H4O5 + acetate_C2H4O2 | cytosol | 4.1.3.6 | Pc22g02980 and Pc21g20480 | -
succinate:(acceptor) oxidoreductase | FADH2_C27H35N9O15P2 [mitochondria] + fumarate_C4H4O4 [cytosol] => FAD_C27H33N9O15P2 [mitochondria] + succinate_C4H6O4 [cytosol] | several | 1.3.99.1 | Pc12g03090 or Pc12g12200 | -
formate:NAD+ oxidoreductase | NAD(+)_C21H27N7O14P2 + formate_CH2O2 => NADH_C21H29N7O14P2 + CO2_CO2 | mitochondria | 1.2.1.2 | Pc12g04310 or Pc12g04310 | -
pyruvate:carbon-dioxide ligase (ADP-forming) | ATP_C10H16N5O13P3 + H2O_H2O + pyruvate_C3H4O3 + CO2_CO2 => ADP_C10H15N5O10P2 + phosphate_H3O4P + oxaloacetate_C4H4O5 | mitochondria | 6.4.1.1 | Pc22g15180 | -
succinate:CoA ligase (ADP-forming) | ADP_C10H15N5O10P2 + phosphate_H3O4P + succinyl-CoA_C25H40N7O19P3S <=> succinate_C4H6O4 + coenzyme A_C21H36N7O16P3S + ATP_C10H16N5O13P3 | mitochondria | 6.2.1.5 | ((Pc12g06870 and Pc13g13290) and Pc13g06650) and Pc20g10080 | -
succinate:CoA ligase (GDP-forming) | phosphate_H3O4P + GDP_C10H15N5O11P2 + succinyl-CoA_C25H40N7O19P3S <=> succinate_C4H6O4 + coenzyme A_C21H36N7O16P3S + GTP_C10H16N5O14P3 | mitochondria | 6.2.1.4 | ((Pc12g06870 and Pc13g13290) and Pc13g06650) and Pc20g10080 | -
succinyl-CoA:enzyme N6-(dihydrolipoyl)lysine S-succinyltransferase | coenzyme A_C21H36N7O16P3S + S-succinyldihydrolipoamide-[enzyme]_C12H20NO4S2R => succinyl-CoA_C25H40N7O19P3S + dihydrolipoamide-[enzyme]_C8H16NOS2R | mitochondria | 2.3.1.61 | Pc20g08570 | -
succinyl-CoA:acetoacetate CoA-transferase | succinyl-CoA_C25H40N7O19P3S + acetoacetate_C4H6O3 => succinate_C4H6O4 + acetoacetyl-CoA_C25H40N7O18P3S | mitochondria | 2.8.3.5 | Pc14g00590 and Pc22g03940 | -
succinate:ubiquinone oxidoreductase | ubiquinol + fumarate_C4H4O4 <=> ubiquinone + succinate_C4H6O4 | mitochondria | 1.3.5.1 | ((Pc22g14260 and Pc06g01810) and Pc21g09900) and Pc20g06030 | -
acetyl-CoA:oxaloacetate C-acetyltransferase (thioester-hydrolysing) | H2O_H2O + oxaloacetate_C4H4O5 + acetyl-CoA_C23H38N7O17P3S <=> coenzyme A_C21H36N7O16P3S + citrate_C6H8O7 | mitochondria | 2.3.3.1 | Pc12g05400 or Pc20g13510 | -
citrate hydro-lyase (cis-aconitate-forming) | H2O_H2O + cis-aconitate_C6H6O6 <=> citrate_C6H8O7 | mitochondria | 4.2.1.3 | Pc13g03110 or Pc22g02000 | -
(S)-malate:NAD+ oxidoreductase | NAD(+)_C21H27N7O14P2 + (S)-malate_C4H6O5 <=> NADH_C21H29N7O14P2 + oxaloacetate_C4H4O5 | mitochondria | 1.1.1.37 | Pc20g01610 | -
(S)-malate hydro-lyase (fumarate-forming) | H2O_H2O + fumarate_C4H4O4 <=> (S)-malate_C4H6O5 | mitochondria | 4.2.1.2 | Pc22g23810 | -
succinate:(acceptor) oxidoreductase | FADH2_C27H35N9O15P2 + fumarate_C4H4O4 => succinate_C4H6O4 + FAD_C27H33N9O15P2 | mitochondria | 1.3.99.1 | Pc12g03090 or Pc12g12200 | -
isocitrate hydro-lyase (cis-aconitate-forming) | H2O_H2O + cis-aconitate_C6H6O6 <=> isocitrate_C6H8O7 | mitochondria | 4.2.1.3 | Pc13g03110 or Pc22g02000 | -
isocitrate:NADP+ oxidoreductase (decarboxylating) | NADP(+)_C21H28N7O17P3 + isocitrate_C6H8O7 => NADPH_C21H30N7O17P3 + 2-oxoglutarate_C5H6O5 + CO2_CO2 | mitochondria | 1.1.1.42 | Pc20g03610 | -
2-oxoglutarate:[dihydrolipoyllysine-residue succinyltransferase]-lipoyllysine 2-oxidoreductase (decarboxylating, acceptor-succinylating) | lipoamide-[enzyme]_C8H14NOS2R + 2-oxoglutarate_C5H6O5 => S-succinyldihydrolipoamide-[enzyme]_C12H20NO4S2R + CO2_CO2 | mitochondria | 1.2.4.2 | Pc22g04770 | -
isocitrate:NAD+ oxidoreductase (decarboxylating) | NAD(+)_C21H27N7O14P2 + isocitrate_C6H8O7 => NADH_C21H29N7O14P2 + 2-oxoglutarate_C5H6O5 + CO2_CO2 | mitochondria | 1.1.1.41 | Pc13g11380 and Pc14g01170 | -
D-glycerate:NADP+ 2-oxidoreductase | 3-hydroxypyruvate_C3H4O4 + NADPH_C21H30N7O17P3 <=> D-glycerate_C3H6O4 + NADP(+)_C21H28N7O17P3 | cytosol | 1.1.1.81 | Pc21g03190 | -
isocitrate:NADP+ oxidoreductase (decarboxylating) | isocitrate_C6H8O7 + NADP(+)_C21H28N7O17P3 => 2-oxoglutarate_C5H6O5 + NADPH_C21H30N7O17P3 + CO2_CO2 | cytosol | 1.1.1.42 | Pc20g03610 | -

Subsystem: Tricarboxylic acid cycle and glyoxylate/dicarboxylate metabolism